One subsystem of OptFlux repository model iTO977, a genome-scale metabolic model of Saccharomyces cerevisiae S288C: 2 reactions and 4 genes.

1. (DL)-glycerol-3-phosphatase 2, EC 3.1.3.-
   sn-glycerol 3-phosphate_C3H9O6P => glycerol_C3H8O3 + phosphate_H3O4P  (cytoplasm)
   Genes: GPP2 or GPP1

2. Chitin deacetylase 1, EC 3.5.1.41
   chitin => chitosan + acetate_C2H4O2  (cytoplasm)
   Genes: CDA1 or CDA2

Genes: GPP2, GPP1, CDA1, CDA2

Subsystem: Aminosugars metabolism